Ultrasensitive chemiluminescent neuraminidase probe for rapid screening and identification of small-molecules with antiviral activity against influenza A virus in mammalian cells
Ultrasensitive chemiluminescent neuraminidase probe for rapid screening and identification of small-molecules with antiviral activity against influenza A virus in mammalian cells. Omri Shelef, et al. Chem Sci. 2022 Nov 2;13(42):12348-12357. PMC9629042, F2

(A) Chemiexcitation disassembly pathway of CLNA upon reaction with neuraminidase. (B) Chemical synthesis of probe CLNA. (C) Chemiluminescence kinetic profile (left) and total light emitted (right) obtained by CLNA [10 μM] in 10% DMSO in PBS pH 7.4 at 27 °C with and without C. perfringens neuraminidase [0.1 U mL−1].

Possible Homo sapiens genes, matched automatically to the figure's text: MAX, SAMD9L, POR
